Terpenoid backbone biosynthesis in an organism that the file does not name
Subsystem of OptFlux repository model iCyh755, a genome-scale metabolic model of an organism that the file does not name. It holds 14 reactions and 9 genes.
The model file names no subsystems; reactions are grouped by the subsystem or pathway that their identifiers have in BiGG, VMH, KEGG or MetaCyc, so a group may be only a fragment of its pathway.

reaction | equation | compartment | EC | gene rule | PMID
rxn03907: CTP: 2-C-Methyl-D-erythritol 4-phosphate cytidylyltransferase | H+ + CTP + 2-C-methyl-D-erythritol4-phosphate => PPi + 4--cytidine5-diphospho-2-C-methyl-D-erythritol | cytosol | 2.7.7.60 | Cyan8802_4355 | -
rxn03908: ATP: 4-(Cytidine 5'-diphospho)-2-C-methyl-D-erythritol | ATP + 4--cytidine5-diphospho-2-C-methyl-D-erythritol => ADP + 2-phospho-4--cytidine5-diphospho-2-C-methyl-D-erythritol | cytosol | 2.7.1.148 | Cyan8802_1032 | -
rxn03910: 2-Phospho-4-(cytidine 5'-diphospho)-2-C-methyl-D-erythritol | 2-phospho-4--cytidine5-diphospho-2-C-methyl-D-erythritol => CMP + 2-C-methyl-D-erythritol2-4-cyclodiphosphate | cytosol | 4.6.1.12 | Cyan8802_2947 | -
rxn03958: 1-Deoxy-D-xylulose-5-phosphate isomeroreductase | NADP + 2-C-methyl-D-erythritol4-phosphate <=> H+ + NADPH + 1-deoxy-D-xylulose5-phosphate | cytosol | 1.1.1.267 | Cyan8802_3405 | -
rxn04996: dimethyallyl diphosphate:NADP+ oxidoreductase | H+ + NADPH + 1-Hydroxy-2-methyl-2-butenyl 4-diphosphate => H2O + NADP + DMAPP | cytosol | 1.17.1.2 | Cyan8802_3496 | -
rxn00830: Isopentenyl-diphosphate delta3-delta2-isomerase | Isopentenyldiphosphate <=> DMAPP | cytosol | 5.3.3.2 | Cyan8802_4058 | -
rxn01213: Dimethylallyl-diphosphate:isopentenyl-diphosphate | Isopentenyldiphosphate + DMAPP => PPi + Geranyldiphosphate | cytosol | 2.5.1.1 | Cyan8802_0152 | -
rxn01466: Geranyl-diphosphate:isopentenyl-diphosphate geranyltrans-transferase | Geranyldiphosphate + Isopentenyldiphosphate => PPi + Farnesyldiphosphate | cytosol | 2.5.1.10 | Cyan8802_0152 | -
rxn01486: trans,trans-Farnesyl-diphosphate:isopentenyl-diphosphate | Isopentenyldiphosphate + Farnesyldiphosphate => PPi + Geranylgeranyl diphosphate | cytosol | 2.5.1.29 | Cyan8802_0152 | -
rxn01487: Geranylgeranyl reductase | 3 H+ + 3 NADPH + Geranylgeranyl diphosphate => 3 NADP + Phytyl diphosphate | cytosol | 1.3.1.83 | Cyan8802_0173 | -
rxn04113: 1-hydroxy-2-methyl-2-(E)-butenyl 4-diphosphate reductase (ipdp) (NADP) | H+ + NADPH + 1-Hydroxy-2-methyl-2-butenyl 4-diphosphate => H2O + NADP + Isopentenyldiphosphate | cytosol | 1.17.1.2 | Cyan8802_3496 | -
rxn04308: di-trans,poly-cis-Decaprenyl-diphosphate:isopentenyl-diphosphate | 7 Isopentenyldiphosphate + trans,trans,cis-Geranylgeranyl diphosphate => 7 PPi + Bactoprenyl diphosphate | cytosol | 2.5.1.31 | Cyan8802_0125 | -
rxn08352: 1-hydroxy-2-methyl-2-(E)-butenyl 4-diphosphate reductase (dmpp) | NADH + H+ + 1-Hydroxy-2-methyl-2-butenyl 4-diphosphate => H2O + NAD + DMAPP | cytosol | 1.17.1.2 | Cyan8802_3496 | -
rxn08756: 1-hydroxy-2-methyl-2-(E)-butenyl 4-diphosphate reductase (ipdp) | NADH + H+ + 1-Hydroxy-2-methyl-2-butenyl 4-diphosphate => H2O + NAD + Isopentenyldiphosphate | cytosol | 1.17.1.2 | Cyan8802_3496 | -